Thiamine diphosphate biosynthesis in Saccharolobus islandicus (strain M.14.25 / Kamchatka #1) (Sulfolobus islandicus)

Class: Cofactor biosynthesis

Member: Thiamine thiazole synthase, gene thi4 (M1425_1670), UniProt C3MWW9, EC 2.4.2.59
  hydrogen sulfide + glycine + NAD(+) = ADP-5-ethyl-4-methylthiazole-2-carboxylate + nicotinamide + 3 H2O + H(+) [RHEA:55704]
  Cofactors: Fe(2+)
  Evidence for the pathway: by sequence model
Member: Phosphomethylpyrimidine synthase, gene thiC (M1425_0954), UniProt C3MX60, EC 4.1.99.17
  5-amino-1-(5-phospho-beta-D-ribosyl)imidazole + S-adenosyl-L-methionine = 4-amino-2-methyl-5-(phosphooxymethyl)pyrimidine + CO + 5'-deoxyadenosine + formate + L-methionine + 3 H(+) [RHEA:24840]
  Cofactors: [4Fe-4S] cluster
  Evidence for the pathway: by sequence model
Member: Probable tRNA sulfurtransferase, gene thiI (M1425_1769), UniProt C3MXI0, EC 2.8.1.4
  [ThiI sulfur-carrier protein]-S-sulfanyl-L-cysteine + a uridine in tRNA + 2 reduced [2Fe-2S]-[ferredoxin] + ATP + H(+) = [ThiI sulfur-carrier protein]-L-cysteine + a 4-thiouridine in tRNA + 2 oxidized [2Fe-2S]-[ferredoxin] + AMP + diphosphate [RHEA:24176]
  [ThiS sulfur-carrier protein]-C-terminal Gly-Gly-AMP + S-sulfanyl-L-cysteinyl-[cysteine desulfurase] + AH2 = [ThiS sulfur-carrier protein]-C-terminal-Gly-aminoethanethioate + L-cysteinyl-[cysteine desulfurase] + A + AMP + 2 H(+) [RHEA:43340]
  Location: Cytoplasm
  Function: Catalyzes the ATP-dependent transfer of a sulfur to tRNA to produce 4-thiouridine in position 8 of tRNAs, which functions as a near-UV photosensor. Also catalyzes the transfer of sulfur to the sulfur carrier protein ThiS, forming ThiS-thiocarboxylate. This is a step in the synthesis of thiazole, in the thiamine biosynthesis pathway. The sulfur is donated as persulfide by IscS.
  Evidence for the pathway: by sequence model
